4-[(Hydroxymethyl)nitrosoamino]-1-(3-pyridinyl)-1-butanone
KEGG compound C19563

## Properties
- Formula: C10H13N3O3
- Exact mass: 223.0957
- Mol weight: 223.23

## Reactions
- 4-(N-Nitrosomethylamino)-1-(3-pyridyl)-1-butanone + Oxygen + NADPH + H+ <=> 4-[(Hydroxymethyl)nitrosoamino]-1-(3-pyridinyl)-1-butanone + H2O + NADP+ (R09421, EC 1.14.14.1, 1.14.14.-)
- 4-[(Hydroxymethyl)nitrosoamino]-1-(3-pyridinyl)-1-butanone <=> 4-(Nitrosoamino)-1-(3-pyridinyl)-1-butanone + Formaldehyde (R09431)

## Pathways
- Metabolism of xenobiotics by cytochrome P450 (map00980)
- Chemical carcinogenesis - DNA adducts (map05204)

## Networks
- DNA adduct formation (cancer) (nt06250)

## Cross-references
- PubChem: 124490235
- ChEBI: 82561
